BirA regulon
Chromohalobacter salexigens DSM 3043, RegPrecise 3

Biological process: Biotin biosynthesis
Effector: Biotin
Regulator family: BirA
Regulator locus tag: Csal_0406
Regulog: BirA - Oceanospirillales/Alteromonadales
Regulator type: Transcription factor
Regulation mode: repressor
Size: 6 genes in 1 operons
Method: comparative genomics reconstruction; positions are relative to the first gene's start codon

Regulated operons:
- bioB-Csal_1166-bioH-bioC-bioD-bioA. Sites: TTGTCAACC-(15)-GGTTGACAT at -102 (score 8.8); TGGTCAACC-(14)-AGTTGACCA at -46 (score 7.3). Genes: bioB (Csal_1167): Biotin synthase (EC 2.8.1.6); Csal_1166: 8-amino-7-oxononanoate synthase (EC 2.3.1.47); bioH (Csal_1165): Biotin synthesis protein BioH; bioC (Csal_1164): Biotin synthesis protein BioC; bioD (Csal_1163): Dethiobiotin synthetase (EC 6.3.3.3); bioA (Csal_1162): Adenosylmethionine-8-amino-7-oxononanoate aminotransferase (EC 2.6.1.62).
